Ethanolamine degradation in Escherichia coli (strain SE11)

Class: Amine and polyamine degradation

Member: Ethanolamine ammonia-lyase small subunit, gene eutC (ECSE_2730), UniProt B6I516, EC 4.3.1.7
  ethanolamine = acetaldehyde + NH4(+) [RHEA:15313]
  Cofactors: adenosylcob(III)alamin
  Location: Bacterial microcompartment
  Evidence for the pathway: by sequence model
